Organism: Streptomycetaceae
Source: RegPrecise 3
Regulator type: Transcription factor
Regulation mode: repressor
Genomes: Streptomyces coelicolor A3(2) (15 genes); Streptomyces avermitilis MA-4680 (14 genes); Streptomyces griseus subsp. griseus NBRC 13350 (11 genes); Streptomyces scabiei 87.22 (14 genes)
Most common sites: CAGTGGGAGCGCTCCCATAT, ATATGGGAGCGCTCCCACTG, CTATGGGAGCGCTTCCATGC, CGCTGAGAGCGCTCTCAGAA, GCGTGAGAGCGCTCTCAGGC, CAGTGGGAGCGGTTCCATCA

Regulated gene orthologs, most conserved first:
- bglC2 (Beta-glucosidase (EC 3.2.1.21)): 4 of 4 genomes (SCO2798, SAV_5253, SGR_3215, SCAB_57721)
- cebE (Cellobiose specific ABC transporter, substrate-binding protein): 4 of 4 genomes (SCO2795, SAV_5256, SGR_4735, SCAB_57751)
- cebF (Cellobiose specific ABC transporter, permease protein 1): 4 of 4 genomes (SCO2796, SAV_5255, SGR_4736, SCAB_57741)
- cebG (Cellobiose specific ABC transporter, permease protein 2): 4 of 4 genomes (SCO2797, SAV_5254, SGR_4737, SCAB_57731)
- cbhA (1,4-beta-cellobiohydrolase A (EC 3.2.1.91)): 3 of 4 genomes (SCO6548, SAV_1853, SCAB_17001)
- lamA1 (Predicted endo-1,3-beta-glucanase): 3 of 4 genomes (SCO6665, SAV_1764, SCAB_15711)
- cbhB (1,4-beta-cellobiohydrolase B (EC 3.2.1.91)): 3 of 4 genomes (SCO6546, SAV_1855, SCAB_17011)
- celA3 (Predicted endo-1,4-beta-glucanase): 3 of 4 genomes (SCO6545, SAV_1856, SCAB_17021)
- celR (Cellobiose utilization transcriptional regulator CelR, LacI family): 3 of 4 genomes (SCO2794, SAV_5257, SGR_4739)
- celA2 (Predicted endo-1,4-beta-glucanase): 3 of 4 genomes (SAV_1854, SGR_2445, SCAB_16431)
- gunA (Endoglucanase A (EC 3.2.1.4)): 3 of 4 genomes (SAV_2254, SGR_199, SCAB_21081)
- SCO7559 (Putative sugar hydrolase): 2 of 4 genomes (SCO7559, SAV_1053)
- SCO0716 (Putative glycosyl hydrolase): 2 of 4 genomes (SCO0716, SAV_967)
- gunA2 (Endoglucanase A (EC 3.2.1.4)): 2 of 4 genomes (SCO1187, SCAB_5981)
- cel1 (Secreted endoglucanase): 2 of 4 genomes (SCO0765, SCAB_8871)
- celA1 (Endoglucanase (EC 3.2.1.4)): 2 of 4 genomes (SAV_555, SCAB_90081)
- SCO0643 (Putative secreted cellulose-binding protein): 1 of 4 genomes (SCO0643)
- SCO7637 (Secreted endoglucanase): 1 of 4 genomes (SCO7637)

Regulog: CelR - Streptomycetaceae
Biological process: Cellobiose utilization
Effector: Cellobiose
Regulator family: LacI
